One subsystem of OptFlux repository model iCM925, a genome-scale metabolic model of an organism that the file does not name: 6 reactions and 12 genes.

1. 2,3-diaminopropionate amonnia lyase, EC 4.3.1.15
   23dappa + h2o => 2 nh4 + pyr  (cytoplasm)
   Genes: Cbei_1977

2. Dihydroxyacetone phosphotransferase, EC 2.7.1.121
   dha + pep => dhap + pyr  (cytoplasm)
   Genes: Cbei_2149

3. 2,5-diketo-D-gluconate reductase
   25dkglcn + h + nadph => 2dhguln + nadp  (cytoplasm)
   Genes: Cbei_3512 or Cbei_3724

4. Maltodextrin phosphorylase (maltohexaose), EC 2.4.1.1
   maltttr + pi => g1p + malttr  (cytoplasm)
   Genes: Cbei_0865 or Cbei_0285 or Cbei_4907

5. Maltodextrin glucosidase (maltotriose), EC 3.2.1.20
   h2o + malttr => glc-D + malt  (cytoplasm)
   Genes: Cbei_4655 or Cbei_4653 or Cbei_1443

6. MALTAT
   accoa + malt => acmalt + coa  (cytoplasm)
   Genes: Cbei_3438 or Cbei_3719

Genes: Cbei_1977, Cbei_2149, Cbei_3512, Cbei_3724, Cbei_3438, Cbei_3719, Cbei_4655, Cbei_4653, Cbei_1443, Cbei_0865, Cbei_0285, Cbei_4907

Subsystem: Alternate Carbon Metabolism